SSTR1 (Homo sapiens): relations recorded in Comparative Toxicogenomics Database
This database curates links between chemicals and genes. Its gene-to-gene pairs are inferred by rule, often only because both genes are linked to the same chemical, so the cited papers may not show a direct effect.

SSTR1 has its expression controlled by INS [PMID 28628672].
SSTR1 is affected by 3-isobutyl-1-methyl-7H-xanthine [PMID 28628672]; 4,4'-sulfonyldiphenol [PMID 27685785]; CGP 52608 [PMID 28238834]; Licochalcone B [PMID 33647349]; arsenite(3-) [PMID 23974009]; benzo[a]pyrene [PMID 27901495]; bisphenol A [PMID 28628672]; dexamethasone [PMID 28628672]; ethanol [PMID 23378141, 28986285]; folic acid [PMID 23378141]; indometacin [PMID 28628672]; mono(2-ethylhexyl) phthalate [PMID 22401849, 36695872]; nickel atom [PMID 24768652, 25583101]; pasireotide; potassium chromate [PMID 22714537]; progesterone [PMID 21795739]; sodium arsenite [PMID 34032870]; somatostatin [PMID 18575731]; trichostatin A [PMID 24935251]; valproic acid [PMID 27188386]; zoledronic acid [PMID 24714768].
SSTR1 is in a complex with RORA.